Curated chemical-gene interactions, Comparative Toxicogenomics Database
Organism: Caenorhabditis elegans

The compound results in increased expression of mRNA:
- cyp-35A1, cyp-35A2, cyp-35A3, cyp-35A4, cyp-35A5, cyp-35B1, cyp-35B2, cyp-35C1 (PMID 11697852)

Compound: 2,5,2',5'-tetrachlorobiphenyl (MeSH C009407)
